Pathway: tetrahydrofolate interconversion
Organism: Roseiflexus sp. (strain RS-1)

Class: One-carbon metabolism

Member: Formate--tetrahydrofolate ligase, gene fhs (RoseRS_0219), UniProt A5UPV2, EC 6.3.4.3
  (6S)-5,6,7,8-tetrahydrofolate + formate + ATP = (6R)-10-formyltetrahydrofolate + ADP + phosphate [RHEA:20221]
  Evidence for the pathway: by sequence model
Member: Bifunctional protein FolD, gene folD (RoseRS_4392), UniProt A5V1H2, EC 1.5.1.5, 3.5.4.9
  (6R)-5,10-methylene-5,6,7,8-tetrahydrofolate + NADP(+) = (6R)-5,10-methenyltetrahydrofolate + NADPH [RHEA:22812]
  (6R)-5,10-methenyltetrahydrofolate + H2O = (6R)-10-formyltetrahydrofolate + H(+) [RHEA:23700]
  Function: Catalyzes the oxidation of 5,10-methylenetetrahydrofolate to 5,10-methenyltetrahydrofolate and then the hydrolysis of 5,10-methenyltetrahydrofolate to 10-formyltetrahydrofolate.
  Evidence for the pathway: by sequence model
Member: Serine hydroxymethyltransferase, gene glyA (RoseRS_0389), UniProt A5UQB7, EC 2.1.2.1
  (6R)-5,10-methylene-5,6,7,8-tetrahydrofolate + glycine + H2O = (6S)-5,6,7,8-tetrahydrofolate + L-serine [RHEA:15481]
  Cofactors: pyridoxal 5'-phosphate
  Location: Cytoplasm
  Function: Catalyzes the reversible interconversion of serine and glycine with tetrahydrofolate (THF) serving as the one-carbon carrier. This reaction serves as the major source of one-carbon groups required for the biosynthesis of purines, thymidylate, methionine, and other important biomolecules. Also exhibits THF-independent aldolase activity toward beta-hydroxyamino acids, producing glycine and aldehydes, via a retro-aldol mechanism.
  Evidence for the pathway: by sequence model
